A KEGG ortholog group

Functional classification:
- KEGG Orthology (KO) > Brite Hierarchies > Protein families: signaling and cellular processes > G protein-coupled receptors
- G protein-coupled receptors > Rhodopsin family > Others > Proton-sensing GPCRs

Name of this ortholog: G protein-coupled receptor 4
KEGG ortholog K04312
Symbol: GPR4

Genes in model organisms:
- Homo sapiens (human): GPR4
- Mus musculus (house mouse): Gpr4
- Rattus norvegicus (rat): Gpr4
- Danio rerio (zebrafish): zgc:171579, gpr4

References:
- An S et al. Cloning, sequencing and tissue distribution of two related G protein-coupled receptor candidates expressed prominently in human lung tissue. FEBS Lett 375:121-4 (1995) PMID:7498459
